ATP:(R)-glycerate 3-phosphotransferase
KEGG reaction R01514

Equation:
ATP + D-Glycerate <=> ADP + 3-Phospho-D-glycerate

Compounds:
- ATP (C00002, C10H16N5O13P3)
- ADP (C00008, C10H15N5O10P2)
- 3-Phospho-D-glycerate (C00197, C3H7O7P)
- D-Glycerate (C00258, C3H6O4)

Substrate-product pairs:
- ATP / ADP (RC00002)
- 3-Phospho-D-glycerate / D-Glycerate (RC00017)

Pathways:
- Glycine, serine and threonine metabolism (map00260)
- Glycerolipid metabolism (map00561)
- Glyoxylate and dicarboxylate metabolism (map00630)
- Metabolic pathways (map01100)
- Biosynthesis of secondary metabolites (map01110)
- Carbon metabolism (map01200)

Modules:
- Photorespiration (M00532)

Enzymes:
- glycerate 3-kinase (EC 2.7.1.31)

Orthologs:
- D-glycerate 3-kinase (GLYK, K15918): budding yeast TDA10; Arabidopsis AT1G80380

Cross-references:
- RHEA: 23519
